Relations of Homo sapiens FAM229A in Comparative Toxicogenomics Database, through Pathway Commons

FAM229A is affected by 17beta-estradiol [PMID 31614463]; 2,2',5,5'-tetrachlorobiphenyl [PMID 36804509]; aristolochic acid A [PMID 33212167]; cisplatin [PMID 27392435]; clothianidin [PMID 29044138]; leflunomide [PMID 28988120]; valproic acid [PMID 29154799].